# Cd3g-Cd3e complex

Organism: Mus musculus
Source: CORUM
Purification: coimmunoprecipitation
Reference: PMID 9218590

Subunits (2):
- Cd3g (CD3 antigen, gamma polypeptide): T-cell surface glycoprotein CD3 gamma chain 
- Cd3e (CD3 antigen, epsilon polypeptide): T-cell surface glycoprotein CD3 epsilon chain

Functions: intracellular protein transport; protein targeting; protein transport; plasma membrane
